Quinazolinones
Rattus norvegicus, Comparative Toxicogenomics Database, MeSH D052999

Quinazolinones results in decreased expression of protein:
- Ar (PMID 23146716)

Interactions in context:
- Quinazolinones inhibits the reaction [Dihydrotestosterone results in increased expression of and results in increased activity of AR protein] (PMID 23146716)

Effects on cell and tissue processes:
- Quinazolinones results in decreased regulation of blood pressure, in Blood Vessels (PMID 231656)
- Quinazolinones results in increased vasodilation, in Blood Vessels (PMID 231656)
